Rnf123: innate immunity interactions
Curated in InnateDB. Organism: Mus musculus.

Complex of 291 interactors (physical association; G3bp1 rna, Mug1 rna, Sepsecs rna, Kif24 rna, Rtn3 rna, Tmem210 rna, Bpifb5 rna, Bcas1 rna, Mamld1 rna, 4933411K16Rik rna, Mfge8 rna, Tead3 rna, Cope rna, P4htm rna, Dnttip1 rna, Rab11fip2 rna, Dnajc10 rna, Src rna, Fbxo28 rna, Fstl4 rna, Mrpl15 rna, Zc3h10 rna, Mob3b rna, Mt4 rna, Bdkrb1 rna, Hmox1 rna, 6030452D12Rik rna, Ubr3 rna, Ikbke rna, Ctnna1 rna, Dcaf7 rna, Kndc1 rna, Camk1g rna, Dcaf5 rna, Hira rna, Ranbp2 rna, Kpnb1 rna, Mink1 rna, BC025446 rna, 1700019G17Rik rna, Ddx17 rna, Taar9 rna, Pgf rna, Mapk8ip2 rna, Rps2 rna, Slc25a4 rna, Chid1 rna, Slc25a1 rna, Pycrl rna, Tmprss3 rna, Gm6460 rna, Draxin rna, Tnxb rna, Fus rna, Rangap1 rna, Stk17b rna, Gtpbp6 rna, Fgfr4 rna, Miox rna, 2310061C15Rik rna, Tnrc6c rna, Nlrc5 rna, Epn1 rna, Dlst rna, Neu1 rna, Asb13 rna, Rere rna, Luc7l2 rna, Srsf1 rna, Ccnc rna, Ebf4 rna, Chd4 rna, Mknk2 rna, Hadh rna, Scarf2 rna, 2310036O22Rik rna, Acsf2 rna, Cxcr4 rna, Ddi2 rna, Mtch2 rna, Zfp692 rna, Ifngr2 rna, March6 rna, Rundc3a rna, Snhg3 rna, Kpna2 rna, Sox15 rna, BC005537 rna, Hdac10 rna, Pcsk7 rna, Npm3 rna, Pfkl rna, Gabarap rna, Serpina10 rna, Ddx51 rna, Sdk2 rna, Csnk1g2 rna, Pi4ka rna, Rnf115 rna, Sumo3 rna, Gnpat rna, Masp2 rna, Tbrg4 rna, Vamp2 rna, Sdf2l1 rna, Alg9 rna, Cth rna, Parvg rna, Tssk5 rna, Sh3rf1 rna, Zranb2 rna, Sec24c rna, Recql5 rna, Psmd6 rna, Parl rna, Rsl24d1 rna, Rnf5 rna, Mdn1 rna, Rab4b rna, Rexo1 rna, Thumpd3 rna, Atp13a2 rna, Pou2af1 rna, Timm23 rna, Chd3 rna, Tmbim6 rna, Ifrd2 rna, Srsf5 rna, Gnas rna, Smg5 rna, Hnrnpab rna, Mal rna, Pex19 rna, Srpr rna, Rnf4 rna, Olfr1163 rna, Traf2 rna, Bap1 rna, Aspa rna, Shisa5 rna, Acaca rna, Ddx50 rna, Olfr684 rna, Rbx1 rna, Coq6 rna, Dtnb rna, Eif4g1 rna, Morc2a rna, Opn5 rna, Anapc2 rna, Lrrc33 rna, Rabggtb rna, Pdia6 rna, Tcf3 rna, Glt8d1 rna, Wdr61 rna, Inhbb rna, Adnp2 rna, Ilf3 rna, Ubp1 rna, Ranbp3 rna, R3hdm1 rna, Mcm7 rna, Xrn2 rna, Hiat1 rna, Mcm4 rna, Pa2g4 rna, P2rx4 rna, Dand5 rna, Slc29a1 rna, Elovl1 rna, Ccna2 rna, Rbm38 rna, Dtymk rna, Appbp2 rna, ORF61 rna, Mef2d rna, Mkrn1 rna, Tkt rna, Ddx49 rna, Dgkz rna, Amy1 rna, Nat10 rna, Ankzf1 rna, Cabin1 rna, Ptp4a2 rna, Lactb2 rna, Pml rna, Imp3 rna, Polr2d rna, Bst2 rna, Emd rna, 2010204K13Rik rna, D4Wsu53e rna, Lrrc71 rna, Rcl1 rna, Arhgap23 rna, Ahcy rna, Bhlhe40 rna, Cyb5r1 rna, Bag3 rna, Ivns1abp rna, Lphn1 rna, Ak2 rna, Spcs3 rna, Tug1 rna, Nedd8 rna, B4galt1 rna, Pitpnm2 rna, 2410001C21Rik rna, Actc1 rna, Rasal1 rna, Rnf123 rna, TDPOZ1 rna, 1300001I01Rik rna, Xrcc6bp1 rna, Rer1 rna, Cyb5b rna, Pcnp rna, Stmn1 rna, Nup62 rna, Gna11 rna, Ncapd2 rna, Dpp7 rna, Vipas39 rna, Arfgap1 rna, Cd72 rna, Mll2 rna, Klhdc2 rna, Mll3 rna, Rmnd1 rna, 2810008D09Rik rna, Wdr77 rna, Slc35c2 rna, Tlk2 rna, Pdcd6 rna, Irf3 rna, Rgl2 rna, Rrnad1 rna, Clk1 rna, BC005624 rna, Zcchc17 rna, Fermt3 rna, Dync1li1 rna, Ing4 rna, Ace rna, Mettl22 rna, Tef rna, Dnaja3 rna, Pafah1b3 rna, Pdcd11 rna, Atp2a1 rna, Sall1 rna, Ctsa rna, Atg4d rna, Rbm6 rna, Slc25a12 rna, Psmb7 rna, Dctn2 rna, Ino80 rna, Chtop rna, Fbxl3 rna, Bmi1 rna, Csnk1d rna, Arl1 rna, Clcn4-2 rna, Tuba3a rna, Oxct1 rna, Trim25 rna, Tbc1d23 rna, Pnp rna, Mbtd1 rna, Trim11 rna, Akt3 rna, Kif1c rna, Prpsap1 rna, Smap2 rna, Larp1 rna, Olfr456 rna, Supt4h1 rna, Spata2 rna, Uhrf1bp1l rna, Sae1 rna). rna immunoprecipitation, B cell, spleen, PMID 23553835